Anticarcinogenic Effects of Isothiocyanates on Hepatocellular Carcinoma
Anticarcinogenic Effects of Isothiocyanates on Hepatocellular Carcinoma. Yuting Zhang, et al. Int J Mol Sci. 2022 Nov;23(22):13834. PMC9693344, F3

Regulatory pathways of apoptosis induced by isothiocyanates in hepatocellular carcinoma cells. Isothiocyanates (ITCs) mainly induce three apoptotic pathways in HCC. (i) ITCs trigger a series of mitochondria-related apoptotic responses, including decrease of mitochondrial membrane potential, increase of Bax expression and decrease of Bcl-2 expression, ultimately promoting the enhancement of mitochondrial outer membrane permeabilization (MOMP), which further causes the release of cytochrome C and promotes the production of ROS that causes DNA damage. (ii) ITCs induce endoplasmic reticulum stress (ESR)-related apoptosis pathway. As for this pathway, PERK and IRE1 are separated from molecular chaperones such as Bip/GRP78 due to the interaction between the unfolded/misfolded protein and molecular chaperones, and activated by autophosphorylation, promoting the production of elF-2α and expression of XBP1. Elf-2α and XBP1 further upregulate the levels of apoptosis signaling molecule CHOP/GADD153. Besides, ATF6 is also stimulated to transfer into the nucleus and promotes the transcription and expression of CHOP/GADD153. Moreover, a large amount of Ca2+ is released to enter the cytoplasm and activate calpain and caspase-12. (iii) ITCs induce apoptosis process mediated by TNF-related apoptosis-inducing ligand (TRAIL) and Fas/Fas ligand (FasL). ITCs inhibit keratin 8 and keratin 18 (K8/18), leading to the binding of FasL homotrimer (FADD, Daxx, and FAD-1) complex with Fas, which initiates Fas-FasL-mediated apoptosis of external death receptor pathway. In addition, ITCs induce TRAIL binding to DR4 and DR5, activating caspase-3 and mitochondria-dependent pathways to facilitate apoptosis. Red, blue, light green, dark green, pink, orange, gray, and reddish ellipses represent ITCs, Bcl-2/Bax, p53, ATF6, CHOP/GADD15, Bip, XPB1, and eIF-2α, respectively, while red hollow circle represents ROS.

Candidate Homo sapiens genes, from OCR of the figure and alias matching: BAX, DAXX, FADD, ATF6
Candidate Mus musculus genes, from OCR of the figure and alias matching: Bax, Daxx, Fadd, Atf6
